Increased, glycolipid levels
Key event 2079, AOP-Wiki

Level of organisation: Cellular

Part of:
- Adverse Outcome Pathways diagram related to PBDEs associated male reproductive toxicity (AOP 476, as key event)